brassinosteroid biosynthesis III

Organism: Arabidopsis thaliana
Source: AraCyc 15.0

Identifier: PWY-2602
Synonyms: campesterol degradation; campest-4-en-3-one biosynthesis
Pathway class: Brassinosteroid Biosynthesis
Linked pathways: (5α)-campestan-3-one -> brassinosteroid biosynthesis I
Evidence: experimental
References: PMID 10398719, 15286289, 10550629, 2243100, 13276386

Summary:
The conversion of campesterol to campest-4-en-3-one is thought to be a two-step process in Arabidopsis occuring via the formation of campest-4-en-3β-ol [PMID 10398719]. Enzymes that catalyze the conversion from 3β-hydroxy-Δ5-6-steroid to 3-oxo-Δ4-5 isomerase have been reported in bacteria and mammals. In bacteria the conversion requires two separate enzymes [PMID 13276386] whereas in mammals both enzymatic activities seems to reside in one single protein [PMID 2243100]. Although the two-step conversion is generally thought to occur through a primary oxidation step followed by the rearrangement of the double bond, the opposite succession of event has not been dismissed.

Reaction steps:
1. campesterol => campest-4-en-3β-ol (EC 5.3.3.1; RXN-709)
   enzyme: Δ5-3-ketosteroid isomerase, gene not recorded; evidence: experimental, PMID 10398719
   enzyme: Δ5-Δ4-isomerase, gene not recorded; evidence: experimental, PMID 10398719
2. campest-4-en-3β-ol + NAD+ => campest-4-en-3-one + NADH + H+ (EC 1.1.1.357; RXN-710)
   enzyme: 3β-hydroxylsteroid dehydrogenase, gene not recorded; evidence: experimental, PMID 10398719
   enzyme: 3β-hydroxysteroid dehydrogenase, gene not recorded; evidence: experimental, PMID 10398719
3. campesterol + NAD+ => campest-5-en-3-one + NADH (EC 1.1.1.145; RXN-4262)
   enzyme: 3β-hydroxylsteroid dehydrogenase, gene not recorded; evidence: author statement, computational, PMID 15286289. Note: This step is putative in Arabidopsis thaliana and based on sequence similarities with human and Digitalis lanata proteins [PMID 15286289].
4. campest-5-en-3-one => campest-4-en-3-one (EC 5.3.3.1; RXN-4263)
   no enzyme is linked to this step in the database
5. campesterol + NAD(P)+ => campest-4-en-3-one + NAD(P)H (EC 1.1.1.51; RXN-4264)
   enzyme: 3β-hydroxylsteroid dehydrogenase/Δ5-4-isomerase, gene not recorded; evidence: author statement, computational, PMID 15286289
6. H+ + campest-4-en-3-one + NADPH => (5α)-campestan-3-one + NADP+ (EC 1.3.1; RXN-711)
   enzyme: campest-4-en-3-one,NADPH:steroid 5α-reductase, encoded by DET2 (AT2G38050.1); evidence: experimental, PMID 10377996
   enzyme: (24R)-24-methylcholest-4-en-3-one 5α-reductase, encoded by DET2 (AT2G38050.1); evidence: experimental, PMID 10398719
   follows step 2, 4

Genes (1): DET2
